Regulated entity: KREMEN2
Type: protein
Organism: Homo sapiens
Identifier: Q8NCW0
Protein name: Kremen protein 2

Curated causal relations that act on it:
DKK1 (Dickkopf-related protein 1) up-regulates KREMEN2 by binding.
  Evidence (PMID 12050670; Homo sapiens): Dkk1 has been shown to inhibitwnt by binding to and antagonizing lrp5/6. Here we show that the transmembrane proteins kremen1 and kremen2 are high-affinity dkk1 receptors that functionally cooperate with dkk1 to blockwnt/beta-catenin . Kremen2 forms a ternary complex with dkk1 and lrp6, and induces rapid endocytosis and removal of thewntreceptor lrp6 from the plasma membranekremen2 forms a ternary complex with dkk1 and lrp6, and induces rapid endocytosis and removal of the wnt receptor lrp6 from the plasma membrane